Kinetic measurements of one enzymatic reaction
Homo sapiens: bis(5'-adenosyl)-triphosphatase (EC 3.6.1.29), FHIT (P49789). Source: The mechanism of action of the fragile histidine triad, Fhit: isolation of a covalent adenylyl enzyme and chemical rescue of H96G-Fhit (PMID 15182206).
  forward direction; rate law Michaelis-Menten; recombinant; pH 7.3, 26.5 °C; kcat/Km(Adenosine-5'-phospho-N-methylimidazolide) 7.2e+05 ± 3e+04 M^-1 s^-1, kcat 4.2 ± 0.1 s^-1, Km(Adenosine-5'-phospho-N-methylimidazolide) 5.3e-06 ± 3e-07 M
  forward direction

Reaction: H2O + Adenosine-5'-phospho-N-methylimidazolide <-> AMP + N-Methylimidazole (SABIO-RK)